Integrated pathway of carbon fixation in photosynthetic metabolism pathway (A) and sulfur, cysteine, and methionine metabolism pathway (B) involved in the H2S regulation salt-stress tolerance based on DEGs and DEPs identified in leaves of cucumber
H2S Regulation of Metabolism in Cucumber in Response to Salt-Stress Through Transcriptome and Proteome Analysis. Jinglong Jiang, et al. Front Plant Sci. 2020;11:1283. PMC7466724, F5

Integrated pathway of carbon fixation in photosynthetic metabolism pathway (A) and sulfur, cysteine, and methionine metabolism pathway (B) involved in the H2S regulation salt-stress tolerance based on DEGs and DEPs identified in leaves of cucumber. Genes and proteins were mapped on pathway of carbon fixation in photosynthetic or sulfur, cysteine and methionine metabolism using KEGG database, respectively. Red square, blue square, and red circle indicate up-regulated genes, down-regulated genes, and up-regulated proteins, respectively. Abbreviations are as follows: AGXT2, alanine-glyoxylate transaminase; ALT, alanine transaminase; APR, adenylyl-sulfate reductase; ASP5, aspartate aminotransferase; DEP1, methylthioribulose 1-phosphate dehydratase; DNMT1, DNA (cytosine-5)-methyltransferase1; FBP, fructose-1,6-bisphosphatase I; GAPA, glyceraldehyde-3-phosphate dehydrogenase (NADP+); GOT1, glutamic oxaloacetic transaminase; MAEB, malate dehydrogenase (oxaloacetate-decarboxylating)(NADP+); MDH1, malate dehydrogenase; metE, 5-methyltetrahydropteroyltriglutamate-homocysteine methyltransferase; MTN, 5’-methylthioadenosine nucleosidase; mtnA, methylthioribose-1-phosphate isomerase; PPC, Phosphoenolpyruvate carboxylase; PCKA, phosphoenolpyruvate carboxykinase(ATP); speE, spermidine synthase.
